BiNA: A Visual Analytics Tool for Biological Network Data
BiNA: A Visual Analytics Tool for Biological Network Data. Andreas Gerasch, et al. PLoS One. 2014;9(2):e87397. PMC3923765, F1

BiNA's KEGG visual style provides layouts of the pathways which are very similar to the KEGG maps. Additionally, BiNA supports filtering of organism-unspecific parts of a pathway, which improves the readability. In this figure, we manually removed disconnected reactions from BiNA's pathway. Furthermore, neighbored pathways can be directly explored and shown in the same visualization, which clearly supports the biological understanding of relationships across borders of canonical pathways (not shown).
